# Herelleviridae RNA polymerase beta subunit
KEGG ortholog K26647

## Functional classification
  KEGG Orthology (KO) > Not Included in Pathway or Brite > Unclassified: genetic information processing > Viral proteins
